Transcription factor: YBX3 (Y-box binding protein 3)
Species: Homo sapiens
Database: OmniPath curated transcription factor targets

Targets, with the resources that list them (1):
- HBG2 (hemoglobin subunit gamma 2): CollecTRI, ExTRI, HTRI, HTRIdb, NTNU.Curated; PMID 20636440
